NAD(+) biosynthesis in Scheffersomyces stipitis (strain ATCC 58785 / CBS 6054 / NBRC 10063 / NRRL Y-11545) (Yeast) (Pichia stipitis)

Class: Cofactor biosynthesis

Sub-pathway: quinolinate from L-kynurenine
Step 1 of 3: Kynurenine 3-monooxygenase, gene BNA4, UniProt A3LNF8, EC 1.14.13.9
  L-kynurenine + NADPH + O2 + H(+) = 3-hydroxy-L-kynurenine + NADP(+) + H2O [RHEA:20545]
  Cofactors: FAD
  Location: Mitochondrion outer membrane
  Function: Catalyzes the hydroxylation of L-kynurenine (L-Kyn) to form 3-hydroxy-L-kynurenine (L-3OHKyn). Required for synthesis of quinolinic acid.
  Evidence for the pathway: by sequence model
Step 2 of 3: Kynureninase, gene BNA5, UniProt A3LQD7, EC 3.7.1.3
  L-kynurenine + H2O = anthranilate + L-alanine + H(+) [RHEA:16813]
  3-hydroxy-L-kynurenine + H2O = 3-hydroxyanthranilate + L-alanine + H(+) [RHEA:25143]
  Cofactors: pyridoxal 5'-phosphate
  Location: Cytoplasm
  Function: Catalyzes the cleavage of L-kynurenine (L-Kyn) and L-3-hydroxykynurenine (L-3OHKyn) into anthranilic acid (AA) and 3-hydroxyanthranilic acid (3-OHAA), respectively.
  Evidence for the pathway: by sequence model
Step 3 of 3: 3-hydroxyanthranilate 3,4-dioxygenase, gene BNA1, UniProt A3LP72, EC 1.13.11.6
  3-hydroxyanthranilate + O2 = (2Z,4Z)-2-amino-3-carboxymuconate 6-semialdehyde [RHEA:17953]
  Cofactors: Fe(2+)
  Location: Cytoplasm
  Evidence for the pathway: by sequence model
